MNXR102729: PI45PLC 16 0 18 0

Reaction: 1D-myo-inositol 1,4,5-trisphosphate + Diacylglycerol (homo sapiens, C16:0, C18:0) cytosol = Pail45p hs 16 0 18 0 + H2O
Not balanced or not checked.
Compounds:
- 1D-myo-inositol 1,4,5-trisphosphate (MNXM1103971; chebi:203600), C6H9O15P3, charge -6, SMILES O=P([O-])([O-])O[C@@H]1[C@H](O)[C@H](O)[C@@H](OP(=O)([O-])[O-])[C@H](OP(=O)([O-])[O-])[C@H]1O
- Diacylglycerol (homo sapiens, C16:0, C18:0) cytosol (MNXM146143; biggM:dag_hs_16_0_18_0)
- Pail45p hs 16 0 18 0 (MNXM147559; biggM:pail45p_hs_16_0_18_0)
- H2O (WATER; mnx:WATER), H2O, charge 0, SMILES [H]O[H]

The same reaction in each source database:
- BiGG PI45PLC_16_0_18_0 (PI45PLC 16 0 18 0): H+ + 1D myo Inositol 1 4 5 trisphosphate C6H9O15P3 + Diacylglycerol (homo sapiens, C16:0, C18:0) cytosol = H2O H2O + Pail45p hs 16 0 18 0[c]
